Automatic matches of the figure's words to Homo sapiens gene names (unchecked): GC, PDHX, PDHA1, FAS, DLD, PDHB, DLAT, PDHA2

Caption: Positive feedback loops governing fatty acid-lipoic acid biosynthesis and RNase P activity. The intersection of the FAS II pathway and RNase P activity in yeast mitochondria is depicted as a cartoon. In the FAS II pathway, acetyl-CoA (or acetyl-acyl carrier protein [ACP]) and malonyl-ACP are condensed on ACP, and the carbon chain is elongated in several iterative steps to produce octanoic acid () (Fig. ). Other enzymes convert octanoic acid to lipoic acid () and attach the cofactor to target proteins (). Lipoic acid is required for pyruvate dehydrogenase activity, creating one positive feedback loop. Fatty acid and/or lipoic acid is required for efficient RNase P activity. The second positive feedback loop is created because RNase P activity is required for the maturation of its own RNA subunit, RPM1, via an endonucleolytic cleavage of tRNAPro from the pre-RPM1-pro precursor RNA. The dashed arrows represent the requirement of lipoic acid for PDH, α-KDH, and GC enzymatic activity. The dotted arrow (at right) represents the requirement of a product of the FAS II pathway for RNase P activity or assembly.
Paper: Intersection of RNA Processing and the Type II Fatty Acid Synthesis Pathway in Yeast Mitochondria . Melissa S. Schonauer, et al. Mol Cell Biol. 2008 Nov;28(21):6646-6657. PMC2573234, FIG. 9
Pathway figure: Positive feedback loops governing fatty acid-lipoic acid biosynthesis and RNase P activity
